The Mitochondrial Cytochrome c Oxidase Assembly Protein, COX20 (COX20) Family (TC 8.A.182)
============================================================

Transporter Classification Database family. Class 8: Accessory Factors Involved in Transport; subclass 8.A: Auxiliary transport proteins. 3 transport systems.

8.A.182.1.1  COX20 mitochondrial integral membrane chaparone protein of 118 aas and 2 TMSs. (See family description for details).
Example: Cox20 of Homo sapiens
Substrates: protein
Protein: COX20 (Q5RI15) - Cytochrome c oxidase assembly protein COX20, mitochondrial - Homo sapiens (Human) - 2 TMS - Mitochondrion inner membrane / Multi-pass membrane protein

8.A.182.1.2  COX20-like protein of 178 aas and 2 TMSs.
Example: COX20 of Chaetomium thermophilum
Protein: XP_006692388.1 - mitochondrial cytochrome c oxidase protein 20-like protein - Chaetomium thermophilum var. thermophilum DSM 1495 - 2 TMS

8.A.182.1.3  Uncharacterized COX20 homologous protein of 169 aas and 2 TMSs.
Example: COX20 homolog of Trichoderma asperelloides
Protein: KAH8130706.1 - hypothetical protein LI328DRAFT_21992 - Trichoderma asperelloides - 2 TMS